iYL1228: Glutamate metabolism
Organism: Klebsiella pneumoniae subsp. pneumoniae MGH 78578
1 reaction and 2 genes.

reaction | equation | compartment | EC | gene rule | PMID
GLNS: Glutamine synthetase | ATP C10H12N5O13P3 + L-Glutamate + Ammonium → ADP C10H12N5O10P2 + L-Glutamine + H+ + Phosphate | cytosol | 6.3.1.2 | glnA [KPN_04178] or KPN_01021 | -